Organism: Homo sapiens

Subunits:
Gamma-secretase subunit APH-1A (APH1A, UniProt Q96BI3). Essential subunit of the gamma-secretase complex, an endoprotease complex that catalyzes the intramembrane cleavage of integral proteins such as Notch receptors and APP (beta-amyloid precursor protein). It probably represents a stabilizing cofactor for the presenilin homodimer that promotes the formation of a stable complex.
Delta-like protein 1 (DLL1, UniProt O00548). Acts as a ligand for Notch receptors. Blocks the differentiation of progenitor cells into the B-cell lineage while promoting the emergence of a population of cells with the characteristics of a T-cell/NK-cell precursor.
Nicastrin (NCSTN, UniProt Q92542). Essential subunit of the gamma-secretase complex, an endoprotease complex that catalyzes the intramembrane cleavage of integral membrane proteins such as Notch receptors and APP (beta-amyloid precursor protein). It probably represents a stabilizing cofactor required for the assembly of the gamma-secretase complex.
Presenilin-1 (PSEN1, UniProt P49768), EC 3.4.23.-. Probable catalytic subunit of the gamma-secretase complex, an endoprotease complex that catalyzes the intramembrane cleavage of integral membrane proteins such as Notch receptors and APP (beta-amyloid precursor protein). Requires the other members of the gamma-secretase complex to have a protease activity. May play a role in intracellular signaling and gene expression or in linking chromatin to the nuclear membrane. Stimulates cell-cell adhesion though its association with the E-cadherin/catenin complex. Under conditions of apoptosis or calcium influx, cleaves E-cadherin promoting the disassembly of the E-cadherin/catenin complex and increasing the pool of cytoplasmic beta-catenin, thus negatively regulating Wnt signaling. May also play a role in hematopoiesis
Gamma-secretase subunit PEN-2 (PSENEN, UniProt Q9NZ42). Essential subunit of the gamma-secretase complex, an endoprotease complex that catalyzes the intramembrane cleavage of integral membrane proteins such as Notch receptors and APP (beta-amyloid precursor protein). Probably represents the last step of maturation of gamma-secretase, facilitating endoproteolysis of presenilin and conferring gamma-secretase activity.

Enzyme or complex: Gamma-secretase-Delta1 complex